ITGA6-ITGB4 complex
Homo sapiens, CORUM

Synonyms: alpha6-beta4 integrin complex
Functions: cell adhesion; cell motility
Cell line: skin
Purification: coimmunoprecipitation; cross-linking study
Reference: PMID 2649503

Subunits (2):
- ITGA6 (integrin subunit alpha 6): Integrin alpha-6
- ITGB4 (integrin subunit beta 4): Integrin beta-4
